SSBP1-INTS3-SSBIP1 (SSBP1-INTS3-SSBIP1(C9ORF80))
Signalling relations curated in SPIKE. Organism: Homo sapiens.
Involved in HR C9ORF80 is also included but this gene is still provisional

Complex with members: SSBP1, INTS3